pyridaben
Caenorhabditis elegans, Comparative Toxicogenomics Database, MeSH C428725

Interactions in context:
- DJR-1.1 protein affects the susceptibility to pyridaben (PMID 16239214)
- PDR-1 protein affects the susceptibility to pyridaben (PMID 16239214)
